Glycine, serine and threonine metabolism and Phenylalanine, tyrosine and tryptophan biosynthesis in Kluyveromyces lactis NRRL Y-1140
Subsystem of OptFlux repository model iOD907, a genome-scale metabolic model of Kluyveromyces lactis NRRL Y-1140. It holds 1 reaction and 1 gene.

1. R02722 C3 (L-Serine+Indoleglycerolphosphate=>L-Tryptophan+D-Glyceraldehyde3-phosphate+H2O), EC 4.2.1.20
   C03506_Indoleglycerol phosphate_C11H14NO6P + C00065 L-Serine → C00118_D-Glyceraldehyde 3-phosphate_C3H7O6P + C00078 L-Tryptophan + C00001 H2O  (cytoplasmic)
   Genes: TRP5_KLULA_KLLA0E10649g